Data on one enzyme class from the literature (BRENDA)
Reaction: L-tyrosine + S-adenosyl-L-methionine + NADPH = 2-iminoacetate + 4-Methylphenol + 5'-deoxyadenosine + L-methionine + NADP+ + H+

Reaction and mechanism:
- L-tyrosine + S-adenosyl-L-methionine + NADPH = 2-iminoacetate + 4-methylphenol + 5'-deoxyadenosine + L-methionine + NADP+ + H+ (ThiH is a member of the radical-S-adenosyl-L-methionine family. Proposed mechanism of ThiH-dependent cleavage of L-tyrosine: S-adenosyl-L-methionine is reductively cleaved to yield a highly reactive 5'-deoxyadenosyl radical. This radical is proposed to abstract the phenolic hydrogen atom from tyrosine, and the resultant substrate radical cleaves to yield dehydroglycine, which is required by ThiG for the thiazole cyclization reaction); Escherichia coli [Kriek 2007b]

Substrates and products:
- L-tyrosine + S-adenosyl-L-methionine + reduced acceptor -> 2-iminoacetate + 4-methylphenol + 5'-deoxyadenosine + L-methionine + acceptor + 2 H+ (the reductive cleavage of S-adenosyl-L-methionine yields the highly reactive 5'-deoxyadenosyl radical, which can abstract the phenolic hydrogen atom from tyrosine); Escherichia coli [Kriek 2007a]

Cofactors:
- [4Fe-4S]-center (essential for activity); Escherichia coli [Kriek 2007b]
- iron-sulfur centre contains an oxygen labile Fe-S cluster; Salmonella enterica subsp. enterica serovar Typhimurium [Martinez-Gomez 2004]

Metals and ions:
- 4Fe-4S cluster; Escherichia coli [Kriek 2007a]
- 4Fe-4S-center; Escherichia coli [Leonardi 2003]
- Iron (iron content is 5.2 mol eq of iron per mol of ThiH, contains an 4F-4S cluster essential for activity); Escherichia coli [Kriek 2007b]

Function:
- physiological function (involved in the biosynthesis of the thiazole moiety of thiamine); Escherichia coli [Leonardi 2003]
- physiological function (the enzyme is essential for thiazole biosynthesis in Escherichia coli); Escherichia coli [Kriek 2007b]
- physiological function the enzyme complex ThiGH is involved in the rate-limiting step of thiamine biosynthesis; Escherichia coli [Leonardi 2004]
- physiological function the enzyme is required for the synthesis of the 4-methyl-5-hydroxyethyl-thiazole monophosphate moiety of thiamine diphosphate; Salmonella enterica subsp. enterica serovar Typhimurium [Martinez-Gomez 2004]

Variants:
- A26G the thiH mutant allele results in a phenotype with thiamine auxotrophy that is corrected by either L-tyrosine or thiazole; Salmonella enterica subsp. enterica serovar Typhimurium [Martinez-Gomez 2004]
- A272V the thiH mutant allele results in a thiH null phenotype; Salmonella enterica subsp. enterica serovar Typhimurium [Martinez-Gomez 2004]
- A373P the thiH mutant allele results in a phenotype with thiamine auxotrophy that is corrected by either L-tyrosine or thiazole; Salmonella enterica subsp. enterica serovar Typhimurium [Martinez-Gomez 2004]
- A50T the thiH mutant allele results in a thiH null phenotype; Salmonella enterica subsp. enterica serovar Typhimurium [Martinez-Gomez 2004]
- A51V the thiH mutant allele results in a phenotype with thiamine auxotrophy that is corrected by either L-tyrosine or thiazole; Salmonella enterica subsp. enterica serovar Typhimurium [Martinez-Gomez 2004]
- A61A the thiH mutant allele results in a phenotype with thiamine auxotrophy that is corrected by either L-tyrosine or thiazole; Salmonella enterica subsp. enterica serovar Typhimurium [Martinez-Gomez 2004]
- A61T the thiH mutant allele results in a thiH null phenotype; Salmonella enterica subsp. enterica serovar Typhimurium [Martinez-Gomez 2004]
- C285A the thiH mutant allele results in a phenotype with thiamine auxotrophy that is corrected by either L-tyrosine or thiazole; Salmonella enterica subsp. enterica serovar Typhimurium [Martinez-Gomez 2004]
- C285H the thiH mutant allele results in a thiH null phenotype; Salmonella enterica subsp. enterica serovar Typhimurium [Martinez-Gomez 2004]
- C89A the thiH mutant allele results in a thiH null phenotype; Salmonella enterica subsp. enterica serovar Typhimurium [Martinez-Gomez 2004]
- D41V the thiH mutant allele results in a thiH null phenotype; Salmonella enterica subsp. enterica serovar Typhimurium [Martinez-Gomez 2004]
- D6E the thiH mutant allele results in a phenotype with thiamine auxotrophy that is corrected by either L-tyrosine or thiazole; Salmonella enterica subsp. enterica serovar Typhimurium [Martinez-Gomez 2004]
- E131A the thiH mutant allele results in a thiH null phenotype; Salmonella enterica subsp. enterica serovar Typhimurium [Martinez-Gomez 2004]
- E131K the thiH mutant allele results in a thiH null phenotype; Salmonella enterica subsp. enterica serovar Typhimurium [Martinez-Gomez 2004]
- E187D the thiH mutant allele results in a thiH null phenotype; Salmonella enterica subsp. enterica serovar Typhimurium [Martinez-Gomez 2004]
- E29K the thiH mutant allele results in a phenotype with thiamine auxotrophy that is corrected by either L-tyrosine or thiazole; Salmonella enterica subsp. enterica serovar Typhimurium [Martinez-Gomez 2004]
- E55G the thiH mutant allele results in a phenotype with thiamine auxotrophy that is corrected by either L-tyrosine or thiazole; Salmonella enterica subsp. enterica serovar Typhimurium [Martinez-Gomez 2004]
- E55K the thiH mutant allele results in a phenotype with thiamine auxotrophy that is corrected by either L-tyrosine or thiazole; Salmonella enterica subsp. enterica serovar Typhimurium [Martinez-Gomez 2004]
- G130A the thiH mutant allele results in a thiH null phenotype; Salmonella enterica subsp. enterica serovar Typhimurium [Martinez-Gomez 2004]
- G216C the thiH mutant allele results in a phenotype with thiamine auxotrophy that is corrected by either L-tyrosine or thiazole; Salmonella enterica subsp. enterica serovar Typhimurium [Martinez-Gomez 2004]
- G22V the thiH mutant allele results in a phenotype with thiamine auxotrophy that is corrected by either L-tyrosine or thiazole; Salmonella enterica subsp. enterica serovar Typhimurium [Martinez-Gomez 2004]
- G327C the thiH mutant allele results in a thiH null phenotype; Salmonella enterica subsp. enterica serovar Typhimurium [Martinez-Gomez 2004]
- h124Y the thiH mutant allele results in a phenotype with thiamine auxotrophy that is corrected by either L-tyrosine or thiazole; Salmonella enterica subsp. enterica serovar Typhimurium [Martinez-Gomez 2004]
- N87A the thiH mutant allele results in a thiH null phenotype; Salmonella enterica subsp. enterica serovar Typhimurium [Martinez-Gomez 2004]
- N87K the thiH mutant allele results in a thiH null phenotype; Salmonella enterica subsp. enterica serovar Typhimurium [Martinez-Gomez 2004]
- P334Q the thiH mutant allele results in a phenotype with thiamine auxotrophy that is corrected by either L-tyrosine or thiazole; Salmonella enterica subsp. enterica serovar Typhimurium [Martinez-Gomez 2004]
- P347S the thiH mutant allele results in a phenotype with thiamine auxotrophy that is corrected by either L-tyrosine or thiazole; Salmonella enterica subsp. enterica serovar Typhimurium [Martinez-Gomez 2004]
- Q338L the thiH mutant allele results in a thiH null phenotype; Salmonella enterica subsp. enterica serovar Typhimurium [Martinez-Gomez 2004]
- R102P the thiH mutant allele results in a thiH null phenotype; Salmonella enterica subsp. enterica serovar Typhimurium [Martinez-Gomez 2004]
- R205W the thiH mutant allele results in a thiH null phenotype; Salmonella enterica subsp. enterica serovar Typhimurium [Martinez-Gomez 2004]
- T266N the thiH mutant allele results in a phenotype with thiamine auxotrophy that is corrected by either L-tyrosine or thiazole; Salmonella enterica subsp. enterica serovar Typhimurium [Martinez-Gomez 2004]
- V257A the thiH mutant allele results in a phenotype with thiamine auxotrophy that is corrected by either L-tyrosine or thiazole; Salmonella enterica subsp. enterica serovar Typhimurium [Martinez-Gomez 2004]
- V360I the thiH mutant allele results in a phenotype with thiamine auxotrophy that is corrected by either L-tyrosine or thiazole; Salmonella enterica subsp. enterica serovar Typhimurium [Martinez-Gomez 2004]
- W363C the thiH mutant allele results in a thiH null phenotype; Salmonella enterica subsp. enterica serovar Typhimurium [Martinez-Gomez 2004]
- Y190C the thiH mutant allele results in a thiH null phenotype; Salmonella enterica subsp. enterica serovar Typhimurium [Martinez-Gomez 2004]
- Y91A the thiH mutant allele results in a thiH null phenotype; Salmonella enterica subsp. enterica serovar Typhimurium [Martinez-Gomez 2004]

Subunits:
- x * 44143, calculated from sequence; Escherichia coli [Leonardi 2003]
- x * 44143, electrospray mass spectrometry; Escherichia coli [Leonardi 2003]

Molecular weight:
- the 440000 Da complex contains both ThiG and ThiH-His; Escherichia coli [Leonardi 2003]
- 44143 Da (x * 44143, calculated from sequence); Escherichia coli [Leonardi 2003]
- 44143 Da (x * 44143, electrospray mass spectrometry); Escherichia coli [Leonardi 2003]

Cloning:
- C-terminally hexahistidine-tagged ThiH(ThiH-His) is expressed in Escherichia coli as a soluble protein from thiGHHis-tag and thiFSGH-His-tag-bearing plasmids; Escherichia coli [Leonardi 2003]

Purification:
- when isolated under anaerobic conditions, ThiG and ThiH-His co-purify as a large multimeric non-covalent complex; Escherichia coli [Leonardi 2003]

Enzyme: EC 4.1.99.19: 2-iminoacetate synthase.
Class: Lyases > Carbon-carbon lyases > Other carbon-carbon lyases
Synonyms: thiH
BRENDA pathways: vitamin B1 metabolism
MetaCyc pathways: thiazole component of thiamine diphosphate biosynthesis I
Protein:
- Escherichia coli [Leonardi 2004]
- thiH (P30140); Escherichia coli [Kriek 2007a, Leonardi 2003, Kriek 2007b]
- thiH (Q9S498); Salmonella enterica subsp. enterica serovar Typhimurium [Martinez-Gomez 2004]
Names used:
- thiH; Escherichia coli, Salmonella enterica subsp. enterica serovar Typhimurium [Kriek 2007a, Leonardi 2003, Martinez-Gomez 2004, Kriek 2007b]

References:
[Kriek 2007a] Kriek, M.; Martins, F.; Challand, M.R.; Croft, A.; Roach, P.L. Thiamine biosynthesis in Escherichia coli: identification of the intermediate and by-product derived from tyrosine (2007), Angew. Chem. Int. Ed. Engl., 46, 9223-9226.
[Leonardi 2003] Leonardi, R.; Fairhurst, S.A.; Kriek, M.; Lowe, D.J.; Roach, P.L. Thiamine biosynthesis in Escherichia coli: isolation and initial characterisation of the ThiGH complex (2003), FEBS Lett., 539, 95-99.
[Leonardi 2004] Leonardi, R.; Roach, P.L. Thiamine biosynthesis in Escherichia coli: in vitro reconstitution of the thiazole synthase activity (2004), J. Biol. Chem., 279, 17054-17062.
[Martinez-Gomez 2004] Martinez-Gomez, N.C.; Robers, M.; Downs, D.M. Mutational analysis of ThiH, a member of the radical S-adenosylmethionine (AdoMet) protein superfamily (2004), J. Biol. Chem., 279, 40505-40510.
[Kriek 2007b] Kriek, M.; Martins, F.; Leonardi, R.; Fairhurst, S.A.; Lowe, D.J.; Roach, P.L. Thiazole synthase from Escherichia coli: an investigation of the substrates and purified proteins required for activity in vitro (2007), J. Biol. Chem., 282, 17413-17423.